Organism: Histophilus somni (strain 2336) (Haemophilus somnus)

Member: Bifunctional protein GlmU, gene glmU (HSM_0204), UniProt B0UW09, EC 2.7.7.23, 2.3.1.157
  alpha-D-glucosamine 1-phosphate + acetyl-CoA = N-acetyl-alpha-D-glucosamine 1-phosphate + CoA + H(+) [RHEA:13725]
  N-acetyl-alpha-D-glucosamine 1-phosphate + UTP + H(+) = UDP-N-acetyl-alpha-D-glucosamine + diphosphate [RHEA:13509]
  Cofactors: Mg(2+)
  Location: Cytoplasm
  Evidence for the pathway: by sequence model
Member: Lipid-A-disaccharide synthase, gene lpxB (HSM_0257), UniProt B0UW62, EC 2.4.1.182
  a lipid X + a UDP-2-N,3-O-bis[(3R)-3-hydroxyacyl]-alpha-D-glucosamine = a lipid A disaccharide + UDP + H(+) [RHEA:67828]
  Function: Condensation of UDP-2,3-diacylglucosamine and 2,3-diacylglucosamine-1-phosphate to form lipid A disaccharide, a precursor of lipid A, a phosphorylated glycolipid that anchors the lipopolysaccharide to the outer membrane of the cell.
  Evidence for the pathway: by sequence model

Pathway: LPS lipid A biosynthesis (bacterial outer membrane biogenesis) in Histophilus somni (strain 2336) (Haemophilus somnus).
